Regulon: LiaR regulon
Organism: Bacillus licheniformis DSM 13
Source: RegPrecise 3
Regulator type: Transcription factor
Regulation mode: activator
Size: 6 genes in 1 operons
Method: comparative genomics reconstruction; positions are relative to the first gene's start codon
Biological process: Cell wall-active antibiotics stress response
Effector: LiaS, sensor histidine kinase (bacitracin, nisin, ramoplanin, vancomycin)
Regulator family: OmpR
Regulator locus tag: BLi03492
Regulog: LiaR - Bacillales

Regulated operons:
- liaI-liaH-liaG-liaF-liaS-liaR. Site: ATACGACCCTGGTCGTAC at -99 (score 4.8). Genes: liaI (BLi03497): Predicted membrane protein LiaI; liaH (BLi03496): Protein LiaH, similar to phage shock protein A; liaG (BLi03495): Conserved membrane protein LiaG; liaF (BLi03494): Inhibitor of LiaR-dependent gene expression LiaF; liaS (BLi03493): Two-component sensor histidine kinase sensing cell wall stress; liaR (BLi03492): Two component transcriptional regulator, LuxR family.
